RPS26P15 (Homo sapiens): relations recorded in Comparative Toxicogenomics Database

RPS26P15 is affected by chloropicrin [PMID 26352163]; isobutanol [PMID 29432896].